n-pentanoic acid
Mus musculus, Comparative Toxicogenomics Database, MeSH C038780

Interactions in context:
- LEPR affects the abundance of n-pentanoic acid (PMID 20567778)

Effects on cell and tissue processes:
- [Arsenic affects fatty acid metabolic process] which results in increased abundance of n-pentanoic acid, in Feces (PMID 39317010)
- [[Hypoxanthine co-treated with potassium oxonate] results in increased short-chain fatty acid metabolic process] which results in decreased abundance of n-pentanoic acid, in Feces (PMID 39222901)
- [lactucin affects short-chain fatty acid metabolic process] which results in increased abundance of n-pentanoic acid, in Intestines (PMID 39164375)
- salinomycin inhibits the reaction [[[Hypoxanthine co-treated with potassium oxonate] results in increased short-chain fatty acid metabolic process] which results in decreased abundance of n-pentanoic acid], in Feces (PMID 39222901)
